Organism: Homo sapiens
Source: DisGeNet, disease

Members (5):
1. AMACR, EGR2, MPZ, PMP22, PRX

Category: Hereditary Motor and Sensory Neuropathies